Organism: Drosophila melanogaster

Components:
Cka (UniProt D3DML3)
mts (Serine/threonine-protein phosphatase PP2A, UniProt P23696)
Pp2A-29B (Serine/threonine-protein phosphatase PP2A 65 kDa regulatory subunit, UniProt P36179)
Mob4 (MOB kinase activator-like 4, UniProt Q7K0E3)
Strip (UniProt Q8IRD5)
Naus (CTTNBP2 N-terminal-like protein, UniProt Q8SX68)
Ccm3 (UniProt Q9VF70)
Fgop2 (FGFR1 oncogene partner 2 homolog, UniProt Q9VM65)
Slmap (UniProt Q9W5R5)

EC: 3.1.3.16
Rhea reactions: RHEA:20629, RHEA:47004
Evidence: biological system reconstruction evidence based on inference from background scientific knowledge used in manual assertion (ECO:0005547)
References: PMID 20797625, PMID 24333164

Complex: STRIPAK complex
Complex Portal accession: CPX-2237
Also called: Striatin-interacting phosphatase and kinase complex

Multisubunit protein phosphatase complex with striatin acting as the regulatory subunit. Key negative regulator of the Hippo pathway that controls tissue homeostasis and suppresses tumorigenesis.

Gene Ontology: FAR/SIN/STRIPAK complex (GO:0090443); phosphoprotein phosphatase activity (GO:0004721); regulation of hippo signaling (GO:0035330)